Curated chemical-gene interactions, Comparative Toxicogenomics Database
Organism: Mus musculus

Interactions in context:
- the compound inhibits the reaction [Irinotecan results in increased cleavage of CASP1 protein] (PMID 26431797)
- the compound inhibits the reaction [Irinotecan results in increased expression of and results in increased secretion of IL18 protein] (PMID 26431797)

Effects on cell and tissue processes:
- the compound inhibits the reaction [Irinotecan results in increased positive regulation of NLRP3 inflammasome complex assembly], in Colon (PMID 26431797)

Compound: EVP 4593 (MeSH C562064)
